Prdm16 (MGI:MGI:1917923)
GO-CAM causal activity model. Organism: Mus musculus.

Annotated activities:
- Prdm16 has DNA-binding transcription activator activity, RNA polymerase II-specific [PMID 28930673]
- Prdm16 has SMAD binding; input Smad3; occurs in embryo [PMID 17467076]
- Prdm16 acts causally upstream of or within neurogenesis [PMID 19050759]
- Prdm16 acts causally upstream of or within roof of mouth development (results in development of primary palate) [PMID 20007998]
- Prdm16 acts causally upstream of or within positive regulation of DNA-templated transcription [PMID 28930673]
- Prdm16 acts causally upstream of or within negative regulation of transforming growth factor beta receptor signaling pathway [PMID 20007998]
- Prdm16 acts causally upstream of or within positive regulation of brown fat cell differentiation (occurs in brown fat; occurs in mesenchymal stem cell of adipose tissue) [PMID 24703692]
- Prdm16 acts causally upstream of or within tongue development (results in development of tongue) [PMID 20007998]
- Prdm16 acts causally upstream of or within somatic stem cell population maintenance (acts on population of hematopoietic stem cell) [PMID 19379700]
- Prdm16 acts causally upstream of or within negative regulation of transcription by RNA polymerase II (occurs in brown fat) [PMID 24703692]
- Prdm16 acts causally upstream of or within stem cell population maintenance (occurs in brown fat; occurs in brown adipocyte) [PMID 24703692]
- Prdm16 has protein binding [PMID 28930673]
Other statements:
- Prdm16 (part of transcription regulator complex) [PMID 28930673]
- positive regulation of brown fat cell differentiation (occurs in brown fat) [PMID 24703692]
- stem cell population maintenance (occurs in brown fat) [PMID 24703692]